Reaction: diphosphate + Bacteriochlorophyll c = (2E,6E)-farnesyl diphosphate + H(+) + Bacteriochlorophyllide c
Mass and charge balanced.
Compounds:
- diphosphate (MNXM11; chebi:33019), HO7P2, charge -3, SMILES [H]OP(=O)([O-])OP(=O)([O-])[O-]
- Bacteriochlorophyll c (MNXM730205; seedM:cpd19433), C46H52MgN4O4*2, charge 0, SMILES [*]C1=C2/C=C3\N=C(/C=C4/C(C(C)O)=C(C)/C5=C(\C)C6=N/C(=C7/CC(=O)C1=C7N2[Mg]N45)[C@@H](CCC(=O)OC/C=C(\C)CC/C=C(\C)CCC=C(C)C)[C@@H]6C)C(C)=C3[*]
- (2E,6E)-farnesyl diphosphate (MNXM1363833; chebi:175763), C15H25O7P2, charge -3, SMILES CC(C)=CCC/C(C)=C/CC/C(C)=C/COP(=O)([O-])OP(=O)([O-])[O-]
- H(+) (MNXM1; mnx:PROTON), H, charge 1, SMILES [H+]
- Bacteriochlorophyllide c (MNXM726551; seedM:cpd19431), C31H27MgN4O4*2, charge -1, SMILES [*]C1=C2/C=C3\N=C(/C=C4/C(C(C)O)=C(C)/C5=C(\C)C6=N/C(=C7/CC(=O)C1=C7N2[Mg]N45)[C@@H](CCC(=O)[O-])[C@@H]6C)C(C)=C3[*]

The same reaction in each source database:
- ModelSEED: Farnesyldiphosphate + Bacteriochlorophyllide c = PPi + Bacteriochlorophyll c

Names: trans,trans-farnesyl-diphosphate:bacteriochlorophyllide-c farnesyltransferase; R09064
EC numbers: 2.5.1.-
Source identifiers: ModelSEED rxn15934
MetaNetX MNXR173646
